Organism: Mus musculus

Components:
- Myc (Myc proto-oncogene protein, UniProt P01108)
- Foxo3 (Forkhead box protein O3, UniProt Q9WVH4)

Evidence: biological system reconstruction evidence based on orthology evidence used in manual assertion (ECO:0005544)
References: PMID 18393360, PMID 21915097

Complex: FOXO3-MYC complex
Complex Portal accession: CPX-1144

A transcription factor repressor complex involved in regulating cell proliferation by repressing transcription of genes involved in negative regulation of mitotic cell cycle. The interaction of Myc with Foxo3 is likely to occur at the target gene promoter and inhibits Foxo3s activating effect on target gene transcription. The half life of the Foxo3-Myc complex is not known, but most likely to be of limited time span, in line with rapid dynamics of changes in transcription regulation in response to internal and external cues. Another variant of Foxo3-Myc interaction has been observed where Foxo3 seems to facilitate displacement of Myc from its promoters, thereby antagonizing Myc function in metabolic adaption to hypoxia.

Properties: Interaction with DNA is specifically via Foxo3 subunit.

Gene Ontology: negative regulation of transcription from RNA polymerase II promoter (GO:0000122); nucleus (GO:0005634); RNA polymerase II core promoter proximal region sequence-specific DNA binding (GO:0000978); RNA polymerase II transcription repressor complex (GO:0090571)